Subunit: SEC14L2
Organism: Homo sapiens

Complexes listed under this subunit:
1. SEC14L2 x3 [PDB; PDB:4omk, PDB:1o6u, PDB:4omj, PDB:1olm]